(S)-allantoin degradation in Streptomyces coelicolor (strain ATCC BAA-471 / A3(2) / M145)

Class: Nitrogen metabolism

Sub-pathway: allantoate from (S)-allantoin
Step 1 of 1: Allantoinase, gene allB (SCO6247), UniProt Q9RKU5, EC 3.5.2.5
  (S)-allantoin + H2O = allantoate + H(+) [RHEA:17029]
  Cofactors: Zn(2+)
  Evidence for the pathway: by sequence model

Sub-pathway: (S)-ureidoglycolate from allantoate (aminidohydrolase route)
Step 1 of 1: Probable allantoicase, gene alc (SCO6248), UniProt Q9RKU4, EC 3.5.3.4
  allantoate + H2O = (S)-ureidoglycolate + urea [RHEA:11016]
  Evidence for the pathway: by sequence model
